MNXR162131: Phospholipase D (18:2(9Z,12Z)/18:2(9Z,12Z) (phosphatidylcholine)

Reaction: Phosphatidylcholine(18:2(9Z,12Z)/18:2(9Z,12Z)) + H2O = 1,2-dioctadec-9-12-dienoyl-sn-glycerol 3-phosphate + choline
Not balanced or not checked.
Compounds:
- Phosphatidylcholine(18:2(9Z,12Z)/18:2(9Z,12Z)) (MNXM1093777; biggM:pc182_9_12)
- H2O (WATER; mnx:WATER), H2O, charge 0, SMILES [H]O[H]
- 1,2-dioctadec-9-12-dienoyl-sn-glycerol 3-phosphate (MNXM147354; biggM:pa182_9_12)
- choline (MNXM90; chebi:15354), C5H14NO, charge 1, SMILES C[N+](C)(C)CCO

The same reaction in each source database:
- BiGG PLDPC_LNA_LNA_c (Phospholipase D (18:2(9Z,12Z)/18:2(9Z,12Z) (phosphatidylcholine)): Choline C5H14NO + H+ + 1,2-dioctadec-9-12-dienoyl-sn-glycerol 3-phosphate = H2O H2O + Phosphatidylcholine(18:2(9Z,12Z)/18:2(9Z,12Z))
